Caption: Representation of M. xanthuscore energy metabolism pathways significantly influenced at the transcriptional level during glycerol-induced sporulation. M. xanthus metabolic pathways identified by the Kyoto Encyclopedia of Genes and Genomes (KEGG) Pathway database [-] were amended as described in the text and were examined for significantly regulated genes. Genes are designated as the four digit Mxan_ number. Significantly downregulated, upregulated class I, upregulated class II, and not significantly regulated genes are identified by blue, yellow, orange, and white outlined boxes, respectively. Entry sites of amino acids or fatty acids into the metabolic pathways are indicated in red. Consumption of activated sugars as precursors for spore coat components is indicated in green.
Paper: Global transcriptome analysis of spore formation in Myxococcus xanthus reveals a locus necessary for cell differentiation. Frank-Dietrich Müller, et al. BMC Genomics. 2010;11:264-264. PMC2875238, F2
Pathway figure: Representation of M
